Leloir pathway of galactose metabolism and the proposed pathobiology of galactose-1-phosphate uridylyltransferase (GALT) deficiency
Experimental Galactose-1-Phosphate Uridylyltransferase (GALT) mRNA Therapy Improves Motor-Related Phenotypes in a Mouse Model of Classic Galactosemia—A Pilot Study. Olivia Bellagamba, et al. Biomedicines. 2025 Dec;13(12). PMC12731057, F1

The Leloir pathway of galactose metabolism and the proposed pathobiology of galactose-1-phosphate uridylyltransferase (GALT) deficiency. Galactose, absorbed via diet or produced endogenously in a cell, is phosphorylated to form galactose-1-phosphate (Gal-1P). In the absence of GALT, the build-up of Gal-1P is thought to induce abnormal integrated response (ISR), which plays a role in the pathophysiology of the disease. Administration of GALT mRNA (green arrow) is expected to restore expression of GALT enzyme, thus effectively eliminating the Gal-1P accumulation
